LINC00538 (Homo sapiens): relations recorded in Comparative Toxicogenomics Database

LINC00538 is affected by metolachlor [PMID 34516295].